Reaction: menaquinone-7 + L-aspartate = Iminoaspartate + menaquinol-7
Not balanced or not checked.
Compounds:
- menaquinone-7 (MNXM12236; chebi:44245), C46H64O2, charge 0, SMILES CC(C)=CCC/C(C)=C/CC/C(C)=C/CC/C(C)=C/CC/C(C)=C/CC/C(C)=C/CC/C(C)=C/CC1=C(C)C(=O)C2=CC=CC=C2C1=O
- L-aspartate (MNXM1364497; chebi:29991), C4H6NO4, charge -1, SMILES [NH3+][C@@H](CC(=O)[O-])C(=O)[O-]
- Iminoaspartate (MNXM1370457; seedM:cpd03470), C4H4NO4, charge -1, SMILES [NH3+]C(=CC(=O)[O-])C(=O)[O-]
- menaquinol-7 (named as in the source reaction)

The same reaction in each source database:
- ModelSEED: L-Aspartate + Menaquinone 7 = Iminoaspartate + mql7

Names: L-aspartate oxidase

Source identifiers: ModelSEED rxn13760
MetaNetX MNXR137702
